hsa-miR-668-5p
Homo sapiens, miRTarBase

Content: experimentally tested microRNA to target interactions; genes are those of the organism named

Weak evidence from HITS-CLIP, PMID 19536157 (1):
KLF13

Weak evidence from HITS-CLIP, PMID 23824327 (5):
- ALDOA (aldolase, fructose-bisphosphate A)
- ITPKC (inositol-trisphosphate 3-kinase C)
- TIPE1 (TNF alpha induced protein 8 like 1)
- TVP23C (trans-golgi network vesicle protein 23 homolog C)
- ULBP3 (UL16 binding protein 3)

Weak evidence from PAR-CLIP, PMID 20371350 (1):
- SRSF2 (serine and arginine rich splicing factor 2)

Weak evidence from PAR-CLIP, PMID 22012620 (1):
- PSMB2 (proteasome 20S subunit beta 2)

Weak evidence from PAR-CLIP, PMID 22291592 (2):
- GPS1 (G protein pathway suppressor 1)
- PRLR (prolactin receptor)

Weak evidence from PAR-CLIP, PMID 23446348 (5):
- ISY1 (ISY1 spliceosome associated protein)
- SDHAF1 (succinate dehydrogenase complex assembly factor 1)
- SLC25A15 (solute carrier family 25 member 15)
- TSLIG2 (tRNA splicing ligase complex subunit 2)
- MRNIP (MRN complex interacting protein)

Weak evidence from PAR-CLIP, PMID 23592263 (2):
- VPS51 (VPS51 subunit of GARP complex)
- CDC25A (cell division cycle 25A)

Weak evidence from PAR-CLIP, PMID 23708386 (1):
HEYL

Weak evidence from PAR-CLIP, PMID 27292025 (2):
- TRIM65 (tripartite motif containing 65)
- WFDC8 (WAP four-disulfide core domain 8)
